Valine, leucine and isoleucine degradation
KEGG network variation map nt06024, Homo sapiens
Category: Pathway view; Amino acid metabolism

Members
* Branched-chain amino acids degradation 1 (N00832): [Leu,Val,Ile] -- BCAT1/2 -> [KIC,KIV,KMV]
* Branched-chain amino acids degradation 2 (N01619): [KIC,KIV,KMV]+Lipoyl-E2 -- BCKDH >> DBT -> [IV-CoA,IB-CoA,2-MB-CoA]+Dihydrolipoyl-E2
* Dihydrolipoamide dehydrogenase (N01616): Dihydrolipoyl-E2 -- DLD -> Lipoyl-E2
* Leucine degradation (N00851): IV-CoA -- (IVD,ACADM) >> MCCC1/2 >> AUH >> (HMGCL,HMGCLL1) -> AcCoA
* Valine degradation (N00852): IB-CoA -- (ACADS,ACAD8,ACADM) >> (ECHS1,HADHA) >> HIBCH >> HIBADH >> ALDH6A1 -> Propanoyl-CoA
* Isoleucine degradation (N00856): 2-MB-CoA -- (ACADS,ACADSB,ACADM) >> (ECHS1,HADHA) >> (HSD17B10,HADH) >> (ACAA1/2,HADHB) -> Propanoyl-CoA
* Propanoyl-CoA metabolism (N00842): Propanoyl-CoA -- (PCCA+PCCB) >> MCEE >> MMUT -> Succinyl-CoA

Cross-references
* PATH: hsa00280
* MD: hsa_M00036 hsa_M00741
